E2P-MONOMER (cpd29215) in ModelSEED biochemistry

Consumed in:
- E2P-MONOMER + LIPOYL-ACP <=> ACP + ACEF-LIPOATE (rxn28545)
- ATP + (R)-Lipoic acid + E2P-MONOMER <=> PPi + AMP + ACEF-LIPOATE (rxn28556)